One subsystem of Curated model of A. baumannii ATCC 19606 (BioModels MODEL2406250008), a genome-scale metabolic model of Acinetobacter baumannii ATCC 19606 = CIP 70.34 = JCM 6841: 1 reaction and 8 genes.

reaction | equation | compartment | EC | gene rule | PMID
synthesis of nonadecanoyl-[acyl-carrier protein] | Propanoyl-[acyl-carrier protein] + 8 Malonyl-[acyl-carrier protein] + 16 NADPH → 16 NADP+ + Nonadecanoyl-[acyl-carrier protein] + 8 CO2 + 8 Acyl-carrier protein | cytoplasm | 1.1.1.100, 1.3.1.9, 2.3.1.41, 2.3.1.180, 4.2.1.- | PROKKA_03462 and PROKKA_00604 and (PROKKA_03267 or PROKKA_02588 or PROKKA_02772 or PROKKA_00377) and PROKKA_00091 and PROKKA_02657 | -

Subsystem: Fatty acid biosynthesis (nonadecanoic acid; c19:0)